Caption: The implication of NF-κB signaling pathway in inflammation. The inflammatory stimulation of a cell may lead to IKK phosphorylation and activation which, in turn, may lead to the phosphorylation of the IκB/NF-κB complex retained in the cytoplasm. The IκB is degraded by the proteasome, while the NF-κB transcription factor can enter into the nucleus and bind DNA to initiate the transcription of some targeted genes implicated in the inflammatory response.
Paper: Phenolic Compounds’ Occurrence in Opuntia Species and Their Role in the Inflammatory Process: A Review. Walid Zeghbib, et al. Molecules. 2022 Aug;27(15):4763. PMC9330797, F4
Pathway figure: Phenolic Compounds’ Occurrence in Opuntia Species and Their Role in the Inflammatory Process: A Review
